Defective CYP11A1 causes AICSR

Organism: Homo sapiens
Source: Reactome R-HSA-5579026

Part of: Metabolic disorders of biological oxidation enzymes

Cholesterol side-chain cleavage enzyme, mitochondrial (CYP11A1) normally catalyses the side-chain cleavage of cholesterol to form pregnenolone. Defects in CYP11A1 can cause Adrenal insufficiency, congenital, with 46,XY sex reversal (AICSR; MIM:613743). This is a rare disorder that can present as acute adrenal insufficiency in infancy with elevated ACTH and plasma renin activity and low or absent adrenal steroids. The severest phenotype is loss-of-function mutations associated with prematurity, complete under-androgenisation and severe, early-onset adrenal failure (Kim et al. 2008).
References, PMID: 18182448

Steps:

Step 1: Defective CYP11A1 does not cleave 20a,22b-DHCHOL
Cholesterol side-chain cleavage enzyme, mitochondrial (CYP11A1) normally catalyses the side-chain cleavage of cholesterol to form pregnenolone. CYP11A1 is the active unit of a complex comprising adrenodoxin reductase (FDXR), adrenodoxin (FDX, or adrenodoxin-like protein FDX1L) (Strushkevich et al. 2011). Defects in CYP11A1 can cause Adrenal insufficiency, congenital, with 46,XY sex reversal (AICSR; MIM:613743). This is a rare disorder that can present as acute adrenal insufficiency in infancy with elevated ACTH and plasma renin activity and low or absent adrenal steroids. Although milder forms can present, associated with partial loss of enzyme activity, the severest phenotype is associated with prematurity, complete underandrogenisation and severe, early-onset adrenal failure. CYP11A1 mutations causing complete loss of function are a 6bp insertion resulting in the insertion of glycine and aspartate codons, a 1bp deletion resulting in a premature stop at 288 and the missense mutation V415E (Tajima et al. 2001, Hiort et al. 2005, Kim et al. 2008, Sahakitrungruang et al. 2010).
Failed reaction: it does not take place, and no products form. Normal inputs: 6 CYP11A1 mutants:FDXR:FDX1,FDX1L (red.) [mitochondrial matrix] + 20a,22b-DHCHOL [mitochondrial inner membrane] + 3 NADPH [mitochondrial matrix] + 3 O2 [mitochondrial matrix] + 3 H+ [mitochondrial matrix]
Where:
  CYP11A1 mutants:FDXR:FDX1,FDX1L (red.) = complex of FDXR, Reduced Ferredoxin, CYP11A1 mutants
  Reduced Ferredoxin = any of FDX1 (red.), FDX2 (reduced)
  FDX1 (red.) = complex of FDX1, (2Fe-2S)(1+)
  (2Fe-2S)(1+) = di-mu-sulfido-diiron(1+)
  FDX2 (reduced) = complex of (2Fe-2S)(1+), FDX2
  CYP11A1 mutants = any of CYP11A1 I279Yfs*10, CYP11A1 V415E, CYP11A1 D271_V272insGD
  CYP11A1 I279Yfs*10: with Replacement of residues 279 to 287 by YTPRTSTGN
  CYP11A1 D271_V272insGD: with Replacement of residues 271 to 272 by DGDV
  20a,22b-DHCHOL = (20R,22R)-20,22-dihydroxycholesterol
References, PMID: 21159840, 15507506, 11502818, 21636783

Members (4): CYP11A1, FDX1, FDX2, FDXR